A drug

## Properties
  Formula: C24H28N2O3
  Exact mass: 392.21
  Mol weight: 392.4907

## Efficacy
  Bronchodilator, beta2-Adrenergic receptor agonist

## Targets
  ADRB2

## Pathways of the targets
  Calcium signaling pathway (hsa04020)
  cAMP signaling pathway (hsa04024)
  Neuroactive ligand-receptor interaction (hsa04080)

## Metabolism
  Enzyme: CYP3A4
  Transporter: ABCB1

## Interactions
  Genomic biomarker: UGT1A1
  Drug interaction

## Class
  Cardiovascular agent
  DG01456  Adrenergic receptor agonist
  DG01455  beta-Adrenergic receptor agonist
  DG01452  beta2-Adrenergic receptor agonist
  Metabolizing enzyme substrate
  DG01633  CYP3A/CYP3A4 substrate
  DG02913  CYP3A4 substrate
  Transporter substrate
  DG01665  ABCB1 substrate

The drug described above: Indacaterol (USAN/INN)
KEGG drug D09318

## Classification
  Anatomical Therapeutic Chemical (ATC) classification > R RESPIRATORY SYSTEM > R03 DRUGS FOR OBSTRUCTIVE AIRWAY DISEASES > R03A ADRENERGICS, INHALANTS > R03AC Selective beta-2-adrenoreceptor agonists > R03AC18 Indacaterol
  Drug groups > Cardiovascular agent > DG01456  Adrenergic receptor agonist > DG01455  beta-Adrenergic receptor agonist > DG01452  beta2-Adrenergic receptor agonist > DG01057  Indacaterol
  Drug groups > Metabolizing enzyme substrate > DG01633  CYP3A/CYP3A4 substrate > DG02913  CYP3A4 substrate > DG01057  Indacaterol
  Drug groups > Transporter substrate > DG01665  ABCB1 substrate > DG01057  Indacaterol
  Target-based classification of drugs > G Protein-coupled receptors > Rhodopsin family > Adrenaline > ADRB2
  Drug metabolizing enzymes and transporters [br08309.html] > Drug metabolizing enzymes
  Drug metabolizing enzymes and transporters [br08309.html] > Drug transporters

## Comment
  Phenethylamine derivative
  ATC code: R03AC18
  Chemical structure group: DG01057
  Product (DG01057): D09319<JP>
  Product (mixture): D11862<JP>

## Cross-references
  CAS: 312753-06-3
  PubChem: 96025998
  ChEBI: 68575
  LigandBox: D09318
